SETD7 regulates chondrocyte differentiation and glycolysis via the Hippo signaling pathway and HIF-1A
SETD7 regulates chondrocyte differentiation and glycolysis via the Hippo signaling pathway and HIF-1α. Maoquan Li, et al. Int J Mol Med. 2021 Dec;48(6):210. PMC8510680, F6

SETD7 regulates chondrocyte differentiation and glycolysis via the Hippo and HIF-1α. In normal conditions, SETD7 activates the Hippo signaling pathway, which phosphorylates YAP and retains it in the cytoplasm. In hypoxic conditions, expression of SETD7 is inhibited, resulting in increased YAP and HIF-1α in the cytoplasm. The accumulated YAP and HIF-1α translocate into the nucleus and combine to form a complex, which further promotes expression of glycolysis-associated genes and chondrogenic differentiation. SETD7, SET domain containing 7; YAP, Yes-associated protein; HIF-1α, hypoxia inducible factor-1α; GLUT1, glucose transporter 1; LDHA, lactate dehydrogenase A; PGK1, phosphoglycerate kinase 1; PKM2, pyruvate kinase isoenzyme 2; LATS1, large tumor suppressor 1; SOX9, SRY-related box gene 9; Me, methylation; P, phosphorylation.

Automatic matches of the figure's words to Homo sapiens gene names (unchecked): SETD7, LATS1, LDHA, PGK1, SOX9
Automatic matches of the figure's words to Mus musculus gene names (unchecked): Setd7, Lats1, Hif1a, Ldha, Pgk1, Sox9
